DUSP2: pathway-derived functional interactions
Reactome functional interaction network. Organism: Homo sapiens.

- DUSP2 acts on [activation, predicted] MAPK14.
- DUSP2 acts on [activation] MAPK3, MAPK8.